MNXR145091: Transport of glutamate, mitochondrial

Reaction: L-glutamate [side 1] + H2O [side 2] = L-glutamate [side 2] + H2O [side 1]
Mass and charge balanced. Transport between compartments.
Compounds:
- L-glutamate (MNXM741173; chebi:29985), C5H8NO4, charge -1, SMILES [NH3+][C@@H](CCC(=O)[O-])C(=O)[O-]
- H2O (WATER; mnx:WATER), H2O, charge 0, SMILES [H]O[H]

The same reaction in each source database:
- ModelSEED rxn13120 (Transport of glutamate, mitochondrial; U135): H2O [outside] + L-Glutamate [inside] = H2O [inside] + L-Glutamate [outside]
